Candidate Homo sapiens genes, from OCR of the figure and alias matching: IGF1, IGF1R, EGFR, EGF, TAM

Caption: IGF-1-induced IGF1R pathway activation might promote TAM polarization. EGFR inhibition in colon cancer cells altered the secreted cytokine profile. Secreted IGF-1 concentrations decreased when EGFR was inhibited in colon cancer cells, and IGF-1-induced TAM polarization was inhibited; experiments using the IGF1R inhibitor AG1024 and IGF-1 neutralizing antibody confirmed this effect. In conclusion, EGFR signaling pathway activity promoted IGF-1 secretion, which in turn induced TAM polarization.
Paper: Polarization of macrophages in the tumor microenvironment is influenced by EGFR signaling within colon cancer cells. Weina Zhang, et al. Oncotarget. 2016 Nov 15;7(46):75366-75378. PMC5342747, F5
Pathway figure: Polarization of macrophages in the tumor microenvironment is influenced by EGFR signaling within colon cancer cells
